4,5-Bisphenol-o-quinone
KEGG compound C13628
Also called: BPAquinone

Properties:
  Formula: C15H14O3
  Exact mass: 242.0943
  Mol weight: 242.27

Reactions:
  5-Hydroxybisphenol A <=> 4,5-Bisphenol-o-quinone (R06882)

Pathways:
  Bisphenol degradation (map00363)
  Microbial metabolism in diverse environments (map01120)

Cross-references:
  CAS: 163405-36-5
  PubChem: 586245
  ChEBI: 31124
  J-GLOBAL: J667.193D
